Pathway: tetrahydrofolate interconversion
Organism: Methanocorpusculum labreanum (strain ATCC 43576 / DSM 4855 / Z)

Class: One-carbon metabolism

Member: Formate--tetrahydrofolate ligase, gene fhs (Mlab_1009), UniProt A2SS72, EC 6.3.4.3
  (6S)-5,6,7,8-tetrahydrofolate + formate + ATP = (6R)-10-formyltetrahydrofolate + ADP + phosphate [RHEA:20221]
  Evidence for the pathway: by sequence model
